4-hydroxycasbene (cpd39137) in ModelSEED biochemistry

formula C20H32O, charge 0; SMILES C/C1=C\CC(O)/C(C)=C/[C@@H]2[C@H](CC/C(C)=C/CC1)C2(C)C; InChIKey WMRXBBBPPAWODQ-YOIVSRADSA-N

ChEBI 156578

Formed in:
- O2 + (-)-casbene + reduced [NADPH--hemoprotein reductase] <=> H2O + H+ + 4-hydroxycasbene + oxidized [NADPH--hemoprotein reductase] (rxn55899)
Consumed in:
- O2 + 4-hydroxycasbene + reduced [NADPH--hemoprotein reductase] <=> H2O + H+ + 4,8-dihydroxycasbene + oxidized [NADPH--hemoprotein reductase] (rxn55901)